Pathway: L-valine biosynthesis
Organism: Mycobacterium tuberculosis (strain ATCC 25177 / H37Ra)

Class: Amino-acid biosynthesis

Sub-pathway: L-valine from pyruvate
Step 2 of 4: Ketol-acid reductoisomerase (NADP(+)), gene ilvC (MRA_3031), UniProt A5U713, EC 1.1.1.86
  (2R)-2,3-dihydroxy-3-methylbutanoate + NADP(+) = (2S)-2-acetolactate + NADPH + H(+) [RHEA:22068]
  (2R,3R)-2,3-dihydroxy-3-methylpentanoate + NADP(+) = (S)-2-ethyl-2-hydroxy-3-oxobutanoate + NADPH + H(+) [RHEA:13493]
  Cofactors: Mg(2+)
  Function: Involved in the biosynthesis of branched-chain amino acids (BCAA). Catalyzes an alkyl-migration followed by a ketol-acid reduction of (S)-2-acetolactate (S2AL) to yield (R)-2,3-dihydroxy-isovalerate. In the isomerase reaction, S2AL is rearranged via a Mg-dependent methyl migration to produce 3-hydroxy-3-methyl-2-ketobutyrate (HMKB). In the reductase reaction, this 2-ketoacid undergoes a metal-dependent reduction by NADPH to yield (R)-2,3-dihydroxy-isovalerate.
  Evidence for the pathway: by sequence model
